Pathway: lipoprotein biosynthesis (diacylglyceryl transfer)
Organism: Mannheimia succiniciproducens (strain KCTC 0769BP / MBEL55E)

Class: Protein modification

Member: Phosphatidylglycerol--prolipoprotein diacylglyceryl transferase, gene lgt (MS0406), UniProt Q65VJ7, EC 2.5.1.145
  L-cysteinyl-[prolipoprotein] + a 1,2-diacyl-sn-glycero-3-phospho-(1'-sn-glycerol) = an S-1,2-diacyl-sn-glyceryl-L-cysteinyl-[prolipoprotein] + sn-glycerol 1-phosphate + H(+) [RHEA:56712]
  Location: Cell inner membrane; Multi-pass membrane protein
  Evidence for the pathway: by sequence model
